OXCT1: innate immunity interactions
Curated in InnateDB. Organism: Homo sapiens.

Ubiquitination reaction involving OXCT1 and UBB (ubiquitination reaction). ubiquitinase assay, T cell, T-lymphocyte cell line, PMID 24816145